EC 1.1.3.19: 4-hydroxymandelate oxidase (decarboxylating)

Other names: 4-hydroxymandelate oxidase
Class: Oxidoreductases (EC 1.-.-.-) > Acting on the CH-OH group of donors (EC 1.1.-.-) > With oxygen as acceptor (EC 1.1.3.-)
Reaction catalysed:
- (S)-4-hydroxymandelate + O2 + H(+) = 4-hydroxybenzaldehyde + H2O2 + CO2
Rhea reactions: (S)-4-hydroxymandelate + O2 + H(+) = 4-hydroxybenzaldehyde + H2O2 + CO2 (RHEA:15833)
Comments:
- The enzyme from the bacterium Pseudomonas putida is involved in the degradation of mandelate.
